Organism: Mus musculus

Receptors in cell-cell communication lists:
1. Esr1 (Estrogen receptor): listed by MEBOCOST; metabolite nuclear receptor; PMID 27312859

Ligand: 2-Hydroxyestradiol